Kinetic measurements of one enzymatic reaction
Drosophila melanogaster: Acyltransferases (EC 2.3.1), Naa80 (Q59DX8). Source: Structural determinants and cellular environment define processed actin as the sole substrate of the N-terminal acetyltransferase NAA80 (PMID 29581307).
  forward direction; recombinant; 37 °C; concentration(Met-Asp-Glu-Leu-peptide) 0.000125 to 0.002 M, concentration(Acetyl-CoA) 0.0003 M, Km(Met-Asp-Glu-Leu-peptide) 0.00038 ± 4e-05 M, kcat 0.281 ± 0.006333 s^-1, concentration(unknown compound) 4e-07 M, kcat/Km(Met-Asp-Glu-Leu-peptide) 745.2 ± 89.83 M^-1 s^-1
Homo sapiens: Acyltransferases (EC 2.3.1), NAA80 (Q93015). Source: Structural determinants and cellular environment define processed actin as the sole substrate of the N-terminal acetyltransferase NAA80 (PMID 29581307).
  forward direction; rate law Competitive product inhibition; recombinant; 37 °C; concentration(unknown compound) 5e-08 M, concentration(Acetyl-CoA) 1e-05 to 0.0005 M, Km(Acetyl-CoA) 0.0001256 ± 8.83e-06 M, concentration(Coenzyme A) 0 to 0.00025 M, Ki(Coenzyme A) 0.0001815 ± 2.151e-05 M, Vmax 101.5 ± 2.786
  forward direction; rate law Noncompetitive product inhibition; recombinant; 37 °C; Km(Met-Asp-Glu-Leu-peptide) 0.000327 ± 8.377e-05 M, Vmax 57.22 ± 6.03, concentration(Coenzyme A) 0 to 0.00025 M, concentration(unknown compound) 5e-08 M, concentration(Met-Asp-Glu-Leu-peptide) 0.0001 to 0.001 M, Ki(Coenzyme A) 0.0004536 ± 6.885e-05 M
  forward direction; inhibited by Acetonyl-CoA; rate law Competitive dead-end inhibition; recombinant; 37 °C; concentration(unknown compound) 5e-08 M, Vmax 92.5 ± 10.82, concentration(Acetonyl-CoA) 0 to 0.00025 M, concentration(Acetyl-CoA) 1e-05 to 0.0005 M, Ki(Acetonyl-CoA) 4.731e-05 ± 2.019e-05 M, Km(Acetyl-CoA) 8.143e-05 ± 3.442e-05 M
  forward direction; inhibited by Acetonyl-CoA; rate law Noncompetitive inhibition; recombinant; 37 °C; concentration(unknown compound) 5e-08 M, concentration(Acetonyl-CoA) 0 to 0.0002 M, Vmax 90.54 ± 2.873, Km(Met-Asp-Glu-Leu-peptide) 0.0001856 ± 2.358e-05 M, Ki(Acetonyl-CoA) 0.0001811 ± 1.272e-05 M, concentration(Met-Asp-Glu-Leu-peptide) 0.0001 to 0.001 M

Reaction: Acetyl-CoA + Met-Asp-Glu-Leu-peptide <-> H+ + Coenzyme A + N-Acetyl-Met-Asp-Glu-Leu-peptide (SABIO-RK)